A biochemical reaction

[Equation]
NAD+ <=> (1''-2')-Cyclic adenosine diphosphate-beta-D-ribose + Nicotinamide

This reaction is NAD+ lyase [(1''-2')-cyclic adenosine diphosphate-beta-D-ribose-forming].
KEGG reaction R13690
